Compound: 3,4-Diphenyltetrahydrofuran
KEGG compound C14277

## Properties
* Formula: C16H16O
* Exact mass: 224.1201
* Mol weight: 224.2976

## Cross-references
* CAS: 93433-53-5
* PubChem: 17395277
* ChEBI: 34325
* NIKKAJI: J2.788.249H
